HIVEP1 (HIVEP zinc finger 1)
Homo sapiens, CollecTRI

Content: signed transcription factor to target gene interactions collected from curated and text-mined resources

Activated targets (1):
- CCND1 (cyclin D1): NTNU curated; PMID 15805119

Repressed targets (3):
- MYC (MYC proto-oncogene, bHLH transcription factor): NTNU curated; PMID 23421821
- PTGS2 (prostaglandin-endoperoxide synthase 2): NTNU curated; PMID 19846662, 23421821
- SOX9 (SRY-box transcription factor 9): GEREDB; PMID 15456958

Targets with no sign in the literature, counted as activated by default (6):
- COL2A1 (collagen type II alpha 1 chain): ExTRI, GEREDB; PMID 10825206, 14764936, 15456958, 15778499
- CRYAA (crystallin alpha A): ExTRI; PMID 1779432, 7836383, 8332460
- HP (haptoglobin): ExTRI; PMID 15456958
- IRF1 (interferon regulatory factor 1): ExTRI; PMID 11818340
- SPEN (spen family transcriptional repressor): ExTRI; PMID 15778499
- TP53 (tumor protein p53): ExTRI; PMID 11818340
